Triggers for the Nrf2/ARE Signaling Pathway and Its Nutritional Regulation: Potential Therapeutic Applications of Ulcerative Colitis
Triggers for the Nrf2/ARE Signaling Pathway and Its Nutritional Regulation: Potential Therapeutic Applications of Ulcerative Colitis. Hu Liu, et al. Int J Mol Sci. 2021 Nov;22(21):11411. PMC8583850, F2

The role of Nrf2/ARE pathway in antioxidant response and its regulatory mechanism. In unstressed condition, Nrf2 synthesized in the cell is primarily bound to a complex with Keap1 and degraded by the 26S proteasomes. After oxidative or electrophilic stress, Keap1 molecules become saturated with Nrf2, and the number of newly synthesized, free Nrf2 is increased and promotes its translocation to the nucleus. In the nucleus, binding of Nrf2 to the ARE is facilitated and transcription of a wide variety of downstream are stimulated, which play an important role in cytoprotection and metabolism.

Text mining of the figure suggests these Homo sapiens genes: AIMP2, GABPA, NFE2L2, KEAP1, EPHB2, MAPK1, MAPK3, PRRT2, PRKCA, PRKCB, PRKCD, PRKCE, PRKCG, PRKCH, PRKCI, PRKCQ, PRKCZ, PRKD3, MAPK8, MAPK9, MAPK10, CRK, MAPK14, GRAP2, AHSA1, POLDIP2, MAPK11, MAPK12, MAPK13, HMOX1, SOD1, SOD2, SOD3
